MNXR153633: type 1 galactoside alpha-(1,2)-fucosyltransferase

Reaction: GDP + IV2Fuc-nLc4Cer = Paragloboside + GDP-L-fucose
Not balanced or not checked.
Compounds:
- GDP (MNXM1103287; keggG:G10620)
- IV2Fuc-nLc4Cer (MNXM735736; keggG:G00055)
- Paragloboside (MNXM729633; keggG:G00050)
- GDP-L-fucose (MNXM731357; keggG:G10615)
EC numbers: 2.4.1.69 (type 1 galactoside alpha-(1,2)-fucosyltransferase)

The same reaction in each source database:
- KEGG R06024: GDP-L-fucose + Paragloboside <=> GDP + IV2Fuc-nLc4Cer
